Network map of SARS-CoV-2 signaling
Homo sapiens pathway, WikiPathways WP5115
Classified as: disease pathway; severe acute respiratory syndrome; respiratory system disease pathway

This pathway shows protein-protein interactions and downstream molecular events regulated by SARS-CoV-2 including molecular association, catalysis, and gene regulation. Each event is color-coded as described in the pathway legend. Information on site and residue of post-translational modification are also included.

Steps of the pathway (the order is not curated; it follows the arrows of the diagram):
1. [SARS-CoV-2] -> TLRs (dashed line)
2. [SARS-CoV-2] -> [SARS-CoV-2] (dashed line)
3. TLRs -> MYD88 (dashed line)
4. MYD88 -> IRAK1 (dashed line)
5. IRAK1 -> TRAF6 (dashed line)
6. TRAF6 -> MAPK8 {Y185, T183} (dashed line)
7. TRAF6 -> NFKB2 {S222} (dashed line)
8. [SARS-CoV-2] -> PI3K (AKT1) (dashed line)
9. [SARS-CoV-2] -> IRAK1 (dashed line)
10. [SARS-CoV-2] -> MAPK1 {Y187, T185} (dashed line)
11. [SARS-CoV-2] -> MAPK14 {Y182, T180} (dashed line)
12. PI3K (AKT1) => AKT1 {S473} (dashed line)
13. AKT1 {S473} -| TSC2 (AKT1) {S1347} (dashed line)
14. TSC2 (AKT1) {S1347} -| RHEB (dashed line)
15. RHEB -> MLST8:DEPTOR:RPTOR complex (dashed line)
16. MLST8:DEPTOR:RPTOR complex -> RPS6KB1 {S238, K143, S240, K149} (dashed line)
17. MLST8:DEPTOR:RPTOR complex -> LARP1 (dashed line)
18. MLST8:DEPTOR:RPTOR complex -> (ATG13, ULK1 {S479, S638}) (dashed line)
19. MLST8:DEPTOR:RPTOR complex -> EIF4EBP1 (dashed line)
20. RPS6KB1 {S238, K143, S240, K149} -| Autophagosome/; Late endosome (dashed line)
21. EIF4EBP1 -> EIF4E {S209} (dashed line)
22. EIF4E {S209} -| HIF1A (dashed line)
23. MAPK14 {Y182, T180} -> PLA2G4A (dashed line)
24. TMPRSS2 (TRPM2) -> S
25. S -> ACE2 {K625, K702}
26. ACE2 {K625, K702} -> STAT1 {S727} (dashed line)
27. STAT1 {S727} -> IRF9 (dashed line)
28. orf7a -> MDN1
29. orf8 -> SDF2
30. orf8 -> GGH
31. orf8 -> UGGT2
32. orf8 -> ERLEC1
33. orf8 -> NPTX1
34. orf8 -> ADAM9
35. orf8 -> OS9
36. N -> FAM98A (TSLIG3A)
37. N -> LARP1
38. N -> UPF1
39. N -> MOV10
40. N -> G3BP1
41. N -> G3BP2
42. orf9b -> MARK2
43. orf9b -> TOMM70
44. nsp13 -> TLE3
45. nsp13 -> TLE1
46. nsp13 -> TBKBP1
47. nsp13 -> TLE5 (TBKBP1)
48. nsp8 -> SRP19
49. nsp8 -> SRP72
50. nsp8 -> SRP54
51. nsp8 -> ATE1
52. nsp9 -> GTF2F2
53. nsp9 -> MIB1
54. nsp9 -> NEK9
55. M -> RTN4
56. M -> PMPCB
57. M -> INTS4
58. M -> JAK2 (dashed line)
59. M -> COQ8B
60. M -> PITRM1
61. M -> IRAK1 (dashed line)
62. JAK2 -> STAT1 {S727} (dashed line)
63. orf3a -> TGFBR2 (dashed line)
64. orf3a -> CLCC1
65. orf3a -> JAK2 (dashed line)
66. orf3a -> TRIM59
67. orf3a -> RHEB (dashed line)
68. orf3a -> CASP8 (dashed line)
69. orf3a -> SQSTM1 {T269, K157, K281, S355, K435, S361, S272} (dashed line)
70. orf3a -> MAP1LC3B (dashed line)
71. orf3a -> TRAF3 (dashed line)
72. orf3a -> TAX1BP1 (dashed line)
73. orf3a -> GABARAPL2 {K82, K24, K46, K74, K97} (dashed line)
74. orf3a -> HOPS complex (VPS16:VPS11:VPS41:VPS18:VPS36:VPS33A complex) (dashed line)
75. TGFBR2 -> SMAD1 {S463} (dashed line)
76. TGFBR2 -> TRAF6 (dashed line)
77. CASP8 cleaves BID (dashed line)
78. BID -> BID [mitochondria] (dashed line)
79. SQSTM1 {T269, K157, K281, S355, K435, S361, S272} -> Autophagosome/; Late endosome (dashed line)
80. MAP1LC3B -> Autophagosome/; Late endosome (dashed line)
81. TRAF3 -> TRAF2 {K165, K27} (dashed line)
82. TRAF3 -> NFKB2 {S222} (dashed line)
83. TRAF2 {K165, K27} -> NFKB2 {S222} (dashed line)
84. TAX1BP1 -> Autophagosome/; Late endosome (dashed line)
85. GABARAPL2 {K82, K24, K46, K74, K97} -> Autophagosome/; Late endosome (dashed line)
86. nsp6 -> SIGMAR1
87. nsp6 -> ATP13A3
88. nsp6 -> ATP6AP1
89. nsp6 -> NBR1 (dashed line)
90. NBR1 -> Autophagosome/; Late endosome (dashed line)
91. orf7b -> ITCH (dashed line)
92. ITCH -| MAVS {S222} (dashed line)
93. ITCH -| TANK {S129} (dashed line)
94. MAVS {S222} -> TANK {S129} (dashed line)
95. orf6 -| IFIH1 (dashed line)
96. orf6 -| MAVS {S222} (dashed line)
97. orf6 -| STAT1 {S727} (dashed line)
98. orf6 -| IFNB1 (dashed line)
99. IFNB1 -> IFNB1 (dashed line)
100. IFNB1 -> IFIH1 (dashed line)
101. IFNB1 -> STAT1 {S727} (dashed line)
102. S -> IFNB1 (dashed line)
103. nsp10 -> NKRF (dashed line)
104. nsp2 -> RAP1GDS1
105. DDX58 (RIGI) -> MAVS {S222} (dashed line)
106. TANK {S129}:TBK1:IKBKG {K285} complex -> IRF3 (dashed line)
107. MAPK3 {Y204, T202} -> PLA2G4A (dashed line)
108. IKBKG {K285} => TRAF2 {K165, K27} (dashed line)
109. DEPTOR -| MTOR {S2448} (dashed line)
110. mitochondria -> Cytochrome C (dashed line)
111. Cytochrome C -> CASP9 (dashed line)
112. CASP9 -> CASP3 (dashed line)
113. CASP3 -> Apoptosis (dashed line)

Also drawn, without a connecting line: PRAS40 (AKT1S1); IFITM1; IFITM3; IFI6; FOS; JUN; JUNB; DUSP1; IRF27; TNF; MX1; BST2; CXCL2; IFN1; IL6; IFI27; ISG56 (IFIT1)

Gene products (302): S, ACE2, TRPM2, OS9, MARK2, TBKBP1, CLCC1, TSLIG3A, SIGMAR1, ERLEC1, TLE1, SDF2, GTF2F2, UGGT2, NEK9, G3BP2, NPTX1, ATP6AP1, TLE3, ATP13A3, MOV10, UPF1, ADAM9, G3BP1, MIB1, SRP72, SRP54, SRP19, ATE1, GGH, LARP1, MDN1, TOMM70, TRIM59, nsp6, orf7b, orf3a, nsp10, M, nsp2, orf6, nsp9, N, 9b, nsp13, nsp8, orf7a, orf8, RTN4, PITRM1, COQ8B, PMPCB, INTS4, CASP3, BID, CASP8, CASP9, STAT1, JAK2, MYD88, IRAK1, TRAF6, NFKB2, TGFBR2, SMAD5, SMAD1, FGB, SERPINE1, FGG, ITGA3, COL7A1, FN1, MAPK8, FOS, EGR1, PTGS2, JUN, DUSP1, ITCH, MAVS, TANK, TRAF2, CXCL2, TNF, IL6, TRAF3, IRF3, IFIT1, ISRE, MX1, IRF9, IFN1, IFNB1, MAPK1, MAPK3, PLA2G4A, MAPK14, IFI27, BST2, IFI6, IFITM1, IRF27, JUNB, IFITM3, IFIH1, CXCL8, CCL11, CXCL9, CCR5, CXCR1, CXCR2, IL1RA, CCL20, CXCL6, CD226, CCR6, CXCL16, CXCL1, IL1A, CD163, ACKR3, CXCL3, IL1B, CCL8, CXCL5, CCL2, NKRF, SQSTM1, MAP1LC3B, TAX1BP1, NBR1, GABARAPL2, VPS16, VPS11, VPS41, VPS18, VPS36, VPS33A, RPS6KB1, MLST8, DEPTOR, RPTOR, RHEB, ATG13, ULK1, AKT1, EIF4E, HIF1A, AKT1S1, EIF4EBP1, MTOR, STEAP3, PIAS1, IL17A, FGA, SELP, GTSE1, CCL3, HSPA8, CFP, JAK1, CSF2, LCK, CCL27, C8A, CCL26, CAMK4, SAA1, RPS6, IL2RA, CCL5, IGFBP3, CCL1, TP53I3, CRP, EIF4A2, ITIH4, CSF3, WDR74, CCL4, BIRC5, AHR, TNFSF10, IL18, CXCL12, IL22, HRG, GSN, TRO, ACTB, CCL21, PF4, IFNG, APOH, CTSD, HBB, IL2B, PDGF, HP, OAS2, LRG1, C1S, APOM, CXCL10, FGF2, APOA2, ACTG1, SKAP1, C1QBP, CPN1, APOA1, IL33, APOL1, DDIT4, BTN3A1, CARD11, IL1R2, NFATC3, IL5, CEBPB, PARP2, CTSZ, CCNB2, SACK1A, CXCL13, IL10, APOC1, C1R, CASP5, CALCA, A1BG, FYN, IL7, CTSB, RAC1, CFH, IL13, ITIH3, HBD, CD14, SERPINA10, PTPN6, LGALS3BP, CFI, CDK1, CCL22, LDH, LBP, IL16, VEGFA, CCL15, PRKCQ, RRAS, SAA2, IFNA, IL9, IL18RAP, IL23, TF, IL21, CFB, IL4, RRM2, APOD, IGLC2, IGHE, HLA-DRA, SERPINA5, CD4, CD8B, HLA-DRB1, ALB, IGLL1, PRG3, CD8A, TPO, MMP25, NLRP3, IFI44L, CCNB1, HLA-DRB4, IGHG4, GP1BA, NTRK1, IGHG2, CTSL, CD2, NLRP1, HLA-DRB5, IGHG1, CD247, CD3G, CD3E, ZAP70, TRBC1, TRAC, TBK1, RIGI, IKBKG, RAP1GDS1, AGT, IL12A

Small molecules: Cytochrome C

Linked pathways: SARS-CoV-2
Diagram labels: Viral entry into cells; Common protein-protein interactions identified commonly by two or three studies (Stukalov et al, Gordon DE et al and Li et al); Autophagy receptors; Legend; SARS-CoV-2; SARS-CoV-2 protein and host protein intereaction; Through ACE2 activation; nsp6; Mediated; orf3a; truncated; orf7b; nsp10; orf6; nsp2; Thromboxane production; IFNB1 Mediated; Phospho (S/T) site; Autophagosome and lysosome fusion; Ubiqutination (K) site; Inhibition; Positive regulation of gene/protein expression; Negative regulation of gene/protein expression; Protein; mRNA; Autophagy; Elevated expression of cytokines and chemokines; Cell invasion, migration, proliferation and innate immunity; Interferon signaling; Uncontrolled infiltration and activation of neutrophils; Interferon-MAPK pathway mediated adaptive immune response; Lung injury; In patients in ICU; P53 pathway; Apoptosis; Serum; Neutrophil activation; Severe/critical patients; Interferon response; Inflammasome activation and activity; In Peripheral blood mononuclear cells (PBMC); In Bronchoalveolar lavage fluid (BALF); In Plasma
Literature for components:
- ACE2 {K625, K702}: PMID 33845483, 32132184, 32376634
- nsp6: PMID 33845483, 32353859
- orf7b: PMID 33845483, 32353859, 32838362
- orf3a: PMID 32353859, 32838362
- nsp10: PMID 33845483, 32353859
- M: PMID 33845483, 32353859
- S: PMID 33845483, 32353859
- nsp2: PMID 33845483, 32353859, 32838362
- orf6: PMID 32353859, 33845483
- nsp9: PMID 33845483, 32353859, 32838362
- N: PMID 33845483, 32353859, 32838362
- orf9b: PMID 33845483, 32353859
- nsp13: PMID 33845483, 32353859
- nsp8: PMID 33845483, 32353859
- orf7a: PMID 33845483, 32353859
- orf8: PMID 33845483, 32353859
- CASP3: PMID 32555321
- CASP8: PMID 32555321
- CASP9: PMID 32555321
- STAT1 {S727}: PMID 32979938, 32733001
- IRAK1: PMID 33845483
- TLRs: PMID 33845483
- TGFBR2: PMID 33845483
- MAPK8 {Y185, T183}: PMID 33845483
- MAVS {S222}: PMID 33845483
- TANK {S129}: PMID 33845483
- IFNB1: PMID 32979938
- MAPK1 {Y187, T185}: PMID 33845483
- PLA2G4A: PMID 32573711
- MAPK14 {Y182, T180}: PMID 33845483
- NKRF: PMID 32838362
- SQSTM1 {T269, K157, K281, S355, K435, S361, S272}: PMID 33845483
- MAP1LC3B: PMID 33845483
- TAX1BP1: PMID 33845483
- NBR1: PMID 33845483
- GABARAPL2 {K82, K24, K46, K74, K97}: PMID 33845483
- RHEB: PMID 33845483
- LARP1: PMID 33845483
- ULK1 {S479, S638}: PMID 33845483
- PI3K (AKT1): PMID 32691695
- EIF4EBP1: PMID 32691695
- CCNB1: PMID 32228226
- NTRK1: PMID 32228226
- CTSL: PMID 32228226
References:
- Li J et al. (2021) Virus-Host Interactome and Proteomic Survey Reveal Potential Virulence Factors Influencing SARS-CoV-2 Pathogenesis. Med (N Y). PMID 32838362
- Messner CB et al. (2020) Ultra-High-Throughput Clinical Proteomics Reveals Classifiers of COVID-19 Infection. Cell Syst. PMID 32619549
- Schmoldt A et al. (1975) Beef liver L-Glutamate dehydrogenase mechanism: presteady state study of the catalytic reduction of 2.oxoglutarate by NADPH. Biochem Biophys Res Commun. DOI 10.1038/s41467-020-17665-9
- Schmoldt A et al. (1978) Rat prostate carcinoma 11095-A: profile of organ- and tumor-specific antigens. Natl Cancer Inst Monogr. DOI 10.1101/2020.05.09.086165
- Yan R et al. (2020) Structural basis for the recognition of SARS-CoV-2 by full-length human ACE2. Science. PMID 32132184
- Ouyang Y et al. (2020) Downregulated Gene Expression Spectrum and Immune Responses Changed During the Disease Progression in Patients With COVID-19. Clin Infect Dis. PMID 32307550
- Shen B et al. (2020) Proteomic and Metabolomic Characterization of COVID-19 Patient Sera. Cell. PMID 32492406
- Xia H et al. (2020) Evasion of Type I Interferon by SARS-CoV-2. Cell Rep. PMID 32979938
- Manne BK et al. (2020) Platelet gene expression and function in patients with COVID-19. Blood. PMID 32573711
- Ren Y et al. (2020) The ORF3a protein of SARS-CoV-2 induces apoptosis in cells. Cell Mol Immunol. PMID 32555321
- Miao G et al. (2021) ORF3a of the COVID-19 virus SARS-CoV-2 blocks HOPS complex-mediated assembly of the SNARE complex required for autolysosome formation. Dev Cell. PMID 33422265
- Lei X et al. (2020) Activation and evasion of type I interferon responses by SARS-CoV-2. Nat Commun. PMID 32733001
- Xiong Y et al. (2020) Transcriptomic characteristics of bronchoalveolar lavage fluid and peripheral blood mononuclear cells in COVID-19 patients. Emerg Microbes Infect. PMID 32228226
- Stukalov A et al. (2021) Multilevel proteomics reveals host perturbations by SARS-CoV-2 and SARS-CoV. Nature. PMID 33845483
- Shang J et al. (2020) Cell entry mechanisms of SARS-CoV-2. Proc Natl Acad Sci U S A. PMID 32376634
- Blanco-Melo D et al. (2020) Imbalanced Host Response to SARS-CoV-2 Drives Development of COVID-19. Cell. PMID 32416070
- Appelberg S et al. (2020) Dysregulation in Akt/mTOR/HIF-1 signaling identified by proteo-transcriptomics of SARS-CoV-2 infected cells. Emerg Microbes Infect. PMID 32691695
- Liu Y et al. (2020) Clinical and biochemical indexes from 2019-nCoV infected patients linked to viral loads and lung injury. Sci China Life Sci. PMID 32048163
- Mick E et al. (2020) Upper airway gene expression differentiates COVID-19 from other acute respiratory illnesses and reveals suppression of innate immune responses by SARS-CoV-2. medRxiv. PMID 32511476
- Gordon DE et al. (2020) A SARS-CoV-2 protein interaction map reveals targets for drug repurposing. Nature. PMID 32353859
- Schmoldt A et al. (1975) Beef liver L-Glutamate dehydrogenase mechanism: presteady state study of the catalytic reduction of 2.oxoglutarate by NADPH. Biochem Biophys Res Commun. PMID 32555321